Pathway figure: GATOR1 regulates nitrogenic cataplerotic reactions of the mitochondrial TCA cycle
Paper: GATOR1 regulates nitrogenic cataplerotic reactions of the mitochondrial TCA cycle. Jun Chen, et al. Nat Chem Biol. 2017 Nov;13(11):1179-1186. PMC5659745, F5
Text mining of the figure suggests these Homo sapiens genes: NPR3, NPR2, CRTC1

Caption: In glucose medium, yeast cells preferentially perform glycolysis and reduce mitochondrial TCA cycle activity. When starved for amino acids (SD medium), WT cells are able to sense the lack of amino acids and regulate TORC1 activity through Npr2p and the GATOR1/SEACIT complex. As a result, WT cells boost TCA cycle activity as well as the retrograde response pathway for the production of nitrogen-containing glutamine and aspartate from α-ketoglutarate and oxaloacetate (cataplerotic reactions). Glutamine and aspartate are then consumed for nucleotide and protein synthesis, which have a high nitrogen demand. In npr2Δ mutants, cells inappropriately perceive themselves to be amino acid-replete. Constitutively active TORC1 inhibits the replenishment of α-ketoglutarate and oxaloacetate (anaplerotic reactions) due to dysregulation of the retrograde response pathway, and thus utilization of the mitochondria for synthesis of aspartate and glutamine is reduced due to the perception that cells are already amino acid-replete. Therefore, the GATOR1/SEACIT complex regulates TORC1 to balance cataplerotic and anaplerotic reactions of the TCA cycle in tune with the amino acid and nitrogen status of cells. Since glutamine and particularly aspartate rescue the consequences of loss of GATOR1/SEACIT, high TORC1 activity signifies that cells have the appropriate capacity for biosynthetic demands requiring these amino acids.
